Relations of Homo sapiens IKZF3 in PhosphoSitePlus, through Pathway Commons

IKZF3 has its phosphorylation controlled by GSK3A [PMID 22496350, 23312004, 23911959, 27184836, 27251275, 34966541]; GSK3B [PMID 22496350, 23312004, 23911959, 27184836, 27251275, 34966541].